Pathway: L-threonine degradation via oxydo-reductase pathway
Organism: Salmonella enteritidis PT4 (strain P125109)

Class: Amino-acid degradation

Sub-pathway: glycine from L-threonine
Step 1 of 2: L-threonine 3-dehydrogenase, gene tdh (SEN3530), UniProt B5R5E1, EC 1.1.1.103
  L-threonine + NAD(+) = (2S)-2-amino-3-oxobutanoate + NADH + H(+) [RHEA:13161]
  Cofactors: Zn(2+)
  Location: Cytoplasm
  Function: Catalyzes the NAD(+)-dependent oxidation of L-threonine to 2-amino-3-ketobutyrate.
  Evidence for the pathway: by sequence model
